MNXR202079: reaction in the MetaNetX namespace

Reaction: O-2-methylbutanoyl-(R)-carnitine (MNXM35280) [side 1] = O-2-methylbutanoyl-(R)-carnitine (MNXM35280) [side 2]
Mass and charge balanced. Transport between compartments.
Compounds:
- O-2-methylbutanoyl-(R)-carnitine (MNXM35280; chebi:84840), C12H23NO4, charge 0, SMILES CCC(C)C(=O)O[C@H](CC(=O)[O-])C[N+](C)(C)C

The same reaction in each source database:
- Rhea 74335: O-2-methylbutanoyl-(R)-carnitine(in) = O-2-methylbutanoyl-(R)-carnitine(out)
